Curated chemical-gene interactions, Comparative Toxicogenomics Database
Organism: Gallus gallus

The compound results in increased activity of protein:
- ACHE, PNPLA6 (PMID 2238437)

Compound: oleoylanilide (MeSH C038731)
